EC 4.2.3.110: (+)-sabinene synthase

Class: Lyases (EC 4.-.-.-) > Carbon-oxygen lyases (EC 4.2.-.-) > Acting on phosphates (EC 4.2.3.-)
Reaction catalysed:
- (2E)-geranyl diphosphate = (1R,5R)-sabinene + diphosphate
Rhea reactions: (2E)-geranyl diphosphate = (1R,5R)-sabinene + diphosphate (RHEA:32547)
Comments:
- Isolated from Salvia officinalis (sage).
- The recombinant enzyme gave 63% (+)-sabinene, 21% gamma-terpinene, and traces of other monoterpenoids.
- See EC 4.2.3.114.
Cofactors recorded on its proteins: Mg(2+) (5), Mn(2+) (3)
Pathways recorded on its proteins:
- Secondary metabolite biosynthesis; terpenoid biosynthesis (3)
- Terpene metabolism; oleoresin biosynthesis (1)
- Terpene metabolism; sabinene hydrate biosynthesis (1)

Swiss-Prot proteins (5 in 4 organisms):
- Litsea cubeba (Aromatic litsea) (Laurus cubeba): TPS3 (G0Y7D3)
- Origanum vulgare (Wild marjoram): TPS1 (E2E2P2), TPS1 (E2E2P1)
- Picea sitchensis (Sitka spruce) (Pinus sitchensis): TPS-sab (F1CKJ1)
- Salvia officinalis (Sage): O81193
